Gluconeogenesis in Vibrio vulnificus (strain CMCP6)

Class: Carbohydrate biosynthesis

Member: Fructose-1,6-bisphosphatase class 1, gene fbp (VV1_0707), UniProt Q8DE90, EC 3.1.3.11
  beta-D-fructose 1,6-bisphosphate + H2O = beta-D-fructose 6-phosphate + phosphate [RHEA:11064]
  Cofactors: Mg(2+)
  Location: Cytoplasm
  Evidence for the pathway: by sequence model
Member: Phosphoenolpyruvate carboxykinase (ATP), gene pckA (VV1_0881), UniProt Q8DDS6, EC 4.1.1.49
  oxaloacetate + ATP = phosphoenolpyruvate + ADP + CO2 [RHEA:18617]
  Cofactors: Mn(2+)
  Location: Cytoplasm
  Function: Involved in the gluconeogenesis. Catalyzes the conversion of oxaloacetate (OAA) to phosphoenolpyruvate (PEP) through direct phosphoryl transfer between the nucleoside triphosphate and OAA.
  Evidence for the pathway: by sequence model
Member: Glucose-6-phosphate isomerase, gene pgi (VV1_1396), UniProt Q8DCK7, EC 5.3.1.9
  alpha-D-glucose 6-phosphate = beta-D-fructose 6-phosphate [RHEA:11816]
  Location: Cytoplasm
  Function: Catalyzes the reversible isomerization of glucose-6-phosphate to fructose-6-phosphate.
  Evidence for the pathway: by sequence model
Member: Triosephosphate isomerase, gene tpiA (VV1_1343), UniProt Q8DCQ3, EC 5.3.1.1
  D-glyceraldehyde 3-phosphate = dihydroxyacetone phosphate [RHEA:18585]
  Location: Cytoplasm
  Function: Involved in the gluconeogenesis. Catalyzes stereospecifically the conversion of dihydroxyacetone phosphate (DHAP) to D-glyceraldehyde-3-phosphate (G3P).
  Evidence for the pathway: by sequence model
